RUF20 (SGD:S000130127)
Organism: Saccharomyces cerevisiae S288C
Type: Gene Ontology causal activity model

Annotated activities:
- RUF20 has mRNA binding; part of intracellular mRNA localization (input SEC4) [direct assay: PMID 29529031]
Other statements:
- RUF20 has no recorded location [no data found: GO_REF:0000015]